Pathway: fatty acid biosynthesis
Organism: Burkholderia vietnamiensis (strain G4 / LMG 22486) (Burkholderia cepacia (strain R1808))

Class: Lipid metabolism

Member: Beta-ketoacyl-[acyl-carrier-protein] synthase III, gene fabH (Bcep1808_1040), UniProt A4JCP8, EC 2.3.1.180
  malonyl-[ACP] + acetyl-CoA + H(+) = 3-oxobutanoyl-[ACP] + CO2 + CoA [RHEA:12080]
  Location: Cytoplasm
  Evidence for the pathway: by sequence model
Member: Enoyl-[acyl-carrier-protein] reductase [NADH], gene fabV (Bcep1808_3641), UniProt A4JK23, EC 1.3.1.9
  a 2,3-saturated acyl-[ACP] + NAD(+) = a (2E)-enoyl-[ACP] + NADH + H(+) [RHEA:10240]
  Function: Involved in the final reduction of the elongation cycle of fatty acid synthesis (FAS II). Catalyzes the reduction of a carbon-carbon double bond in an enoyl moiety that is covalently linked to an acyl carrier protein (ACP).
  Evidence for the pathway: by sequence model
